Kinetic measurements of one enzymatic reaction
Rattus norvegicus: thioredoxin-disulfide reductase (EC 1.8.1.9), Txnrd1 (O89049). Source: Interactions of quinones with thioredoxin reductase: a challenge to the antioxidant role of the mammalian selenoprotein (PMID 14604985).
  - forward direction; rate law Ping Pong; recombinant; pH 7, 25 °C; kcat/Km(9,10-Phenanthroquinone) 1.9e+06 ± 2e+05 M^-1 s^-1, concentration(9,10-Phenanthroquinone) 0 to 5e-05 M, kcat 17.3 ± 0.8 s^-1, kcat/Km(NADPH) 2.8e+06 ± 2e+05 M^-1 s^-1
  - forward direction; inhibited by Aurothioglucose; rate law Inhibition; recombinant; pH 7, 25 °C; kcat/Km(9,10-Phenanthroquinone) 5600 ± 600 M^-1 s^-1, kcat 0.25 ± 0.04 s^-1, concentration(Aurothioglucose) 0 to 1e-06 M, concentration(9,10-Phenanthroquinone) 5e-05 M, concentration(unknown compound) 6e-07 M
  - forward direction; rate law Mixed product inhibition; recombinant; pH 7, 25 °C; Ki(NADP+) 0.0003 ± 3e-05 M, concentration(NADP+) 0 to 0.0006 M, Ki(NADP+) 0.0011 ± 0.0002 M, concentration(NADPH) 0.00015 M

Reaction: 2 H+ + 2 NADPH + 9,10-Phenanthroquinone <-> 2 NADP+ + trans-9(S),10(S)-Dihydrodiolphenanthrene (SABIO-RK)